RHEA:20097: mannonate dehydratase

Enzyme classification: EC 4.2.1.8, mannonate dehydratase
Equation: D-mannonate = 2-dehydro-3-deoxy-D-gluconate + H2O
Left side:
- D-mannonate: CHEBI:17767; formula C6H11O7, charge -1; SMILES O=C([O-])[C@@H](O)[C@@H](O)[C@H](O)[C@H](O)CO
Right side:
- 2-dehydro-3-deoxy-D-gluconate: CHEBI:57990; formula C6H9O6, charge -1; SMILES O=C([O-])C(=O)C[C@H](O)[C@H](O)CO
- H2O [water]: CHEBI:15377; formula H2O, charge 0; SMILES O
Reaction SMILES (left to right): O=C([O-])[C@@H](O)[C@@H](O)[C@H](O)[C@H](O)CO>>O=C([O-])C(=O)C[C@H](O)[C@H](O)CO.[H]O[H]
Status: approved, chemically balanced.
Gene Ontology function: GO:0008927 mannonate dehydratase activity
Cross-references: EcoCyc MANNONDEHYDRAT-RXN; MetaCyc MANNONDEHYDRAT-RXN; KEGG R05606

Enzymes curated in Swiss-Prot (146 proteins, 135 organisms):
- Caulobacter sp. (strain K31): Caul_1427, D-mannonate dehydratase Caul1427 (B0T0B1; experimental; PMID:24697546); Caul_1835, D-mannonate dehydratase Caul1835 (B0T4L2; experimental; PMID:24697546)
- Caulobacter vibrioides (strain ATCC 19089 / CIP 103742 / CB 15) (Caulobacter crescentus): CC_2812, D-mannonate dehydratase CC2812 (Q9A4L8; experimental; PMID:24697546); CC_0532, D-mannonate dehydratase CC0532 (Q9AAR4; experimental; PMID:24697546)
- Cellvibrio japonicus (strain Ueda107) (Pseudomonas fluorescens subsp. cellulosa): rspA, D-galactonate dehydratase family member RspA (B3PDB1; experimental; PMID:24697546)
- Chromohalobacter israelensis (strain ATCC BAA-138 / DSM 3043 / CIP 106854 / NCIMB 13768 / 1H11) (Chromohalobacter salexigens): uxuA, Mannonate dehydratase (Q1QT83; by sequence model); manD, D-galactonate dehydratase family member ManD (Q1QT89; experimental; PMID:24697546)
- Enterobacter sp. (strain 638): Ent638_1932, D-galactonate dehydratase family member Ent638_1932 (A4WA78; experimental; PMID:24697546); uxuA, Mannonate dehydratase (A4WCK2; by sequence model)
- Escherichia albertii (strain TW07627): rspA, D-galactonate dehydratase family member RspA (B1ELW6; experimental; PMID:24697546)
- Escherichia coli (strain K12): uxuA, Mannonate dehydratase (P24215; experimental; PMID:3038546)
- Escherichia coli (strain MS 21-1): rspA, D-galactonate dehydratase family member RspA (D8ADB5; experimental; PMID:24697546)
- Escherichia coli O6:H1 (strain CFT073 / ATCC 700928 / UPEC): uxuA, Mannonate dehydratase (P0A4R9); rspA, D-galactonate dehydratase family member RspA (Q8FHC7; experimental; PMID:24697546)
- Halomonas elongata (strain ATCC 33173 / DSM 2581 / NBRC 15536 / NCIMB 2198 / 1H9): rspA, D-galactonate dehydratase family member RspA (E1V4Y0; experimental; PMID:24697546)
- Marinomonas sp. (strain MWYL1): Mmwyl1_0037, D-galactonate dehydratase family member Mmwyl1_0037 (A6VRA1; experimental; PMID:24697546); uxuA, Mannonate dehydratase (A6VZ12; by sequence model)
- Musicola paradisiaca (strain Ech703) (Dickeya paradisiaca) (Dickeya dadantii): Dd703_0947, D-galactonate dehydratase family member Dd703_0947 (C6CBG9; experimental; PMID:24697546)
- Novosphingobium aromaticivorans (strain ATCC 700278 / DSM 12444 / CCUG 56034 / CIP 105152 / NBRC 16084 / F199): manD, D-mannonate dehydratase (A4XF23; experimental; PMID:17944491, PMID:24697546)
- Pectobacterium carotovorum subsp. carotovorum (strain PC1): PC1_0802, D-galactonate dehydratase family member PC1_0802 (C6D9S0; experimental; PMID:24697546); uxuA, Mannonate dehydratase (C6DAZ5; by sequence model)
- Rhizorhabdus wittichii (strain DSM 6014 / CCUG 31198 / JCM 15750 / NBRC 105917 / EY 4224 / RW1) (Sphingomonas wittichii): Swit_1693, D-mannonate dehydratase (A5V6Z0; experimental; PMID:24697546)
- Salmonella gallinarum (strain 287/91 / NCTC 13346): rspA, D-galactonate dehydratase family member RspA (B5RAG0; experimental; PMID:24697546); uxuA, Mannonate dehydratase (B5RE94; by sequence model)
- Sphingomonas sp. (strain SKA58): SKA58_08619, D-mannonate dehydratase (Q1NAJ2; experimental; PMID:24697546)
- Streptomyces sp. (strain SPB78): SSLG_02014, D-galactonate dehydratase family member SSLG_02014 (D9UNB2; experimental; PMID:24697546)
- Xanthomonas oryzae pv. oryzicola (strain BLS256): XOC_4468, D-mannonate dehydratase (G7TAD9; experimental; PMID:24697546)
- Agrobacterium fabrum (strain C58 / ATCC 33970) (Agrobacterium tumefaciens (strain C58)): uxuA2, Mannonate dehydratase 2 (Q8UA46); uxuA1, Mannonate dehydratase 1 (Q8UAW0)
- Bacillus licheniformis (strain ATCC 14580 / DSM 13 / JCM 2505 / CCUG 7422 / NBRC 12200 / NCIMB 9375 / NCTC 10341 / NRRL NRS-1264 / Gibson 46): uxuA2, Mannonate dehydratase 2 (Q65IW0; by sequence model); uxuA1, Mannonate dehydratase 1 (Q65L04; by sequence model)
- Bacillus subtilis (strain 168): uxuA, Mannonate dehydratase (O34346)
- Bacteroides fragilis (strain ATCC 25285 / DSM 2151 / CCUG 4856 / JCM 11019 / LMG 10263 / NCTC 9343 / Onslow / VPI 2553 / EN-2): uxuA, Mannonate dehydratase (Q5LIV6; by sequence model)
- Bacteroides fragilis (strain YCH46): uxuA, Mannonate dehydratase (Q650A0; by sequence model)
- Bacteroides thetaiotaomicron (strain ATCC 29148 / DSM 2079 / JCM 5827 / CCUG 10774 / NCTC 10582 / VPI-5482 / E50): uxuA, Mannonate dehydratase (Q8A7U2; by sequence model)
- Brachyspira hyodysenteriae (strain ATCC 49526 / WA1): uxuA, Mannonate dehydratase (C0QWB0; by sequence model)
- Brucella canis (strain ATCC 23365 / NCTC 10854 / RM-666): uxuA, Mannonate dehydratase (A9MCA1; by sequence model)
- Brucella melitensis biotype 1 (strain ATCC 23456 / CCUG 17765 / NCTC 10094 / 16M): uxuA, Mannonate dehydratase (Q8YCQ4; by sequence model)
- Brucella melitensis biotype 2 (strain ATCC 23457): uxuA, Mannonate dehydratase (C0RLW2; by sequence model)
- Brucella suis (strain ATCC 23445 / NCTC 10510): uxuA, Mannonate dehydratase (A9WZA3; by sequence model)
- Brucella suis biovar 1 (strain 1330): uxuA, Mannonate dehydratase (Q8FVM2; by sequence model)
- Burkholderia cenocepacia (strain ATCC BAA-245 / DSM 16553 / LMG 16656 / NCTC 13227 / J2315 / CF5610) (Burkholderia cepacia (strain J2315)): uxuA, Mannonate dehydratase (B4EKS2; by sequence model)
- Burkholderia lata (strain ATCC 17760 / DSM 23089 / LMG 22485 / NCIMB 9086 / R18194 / 383): uxuA, Mannonate dehydratase (Q396Y9; by sequence model)
- Clostridium acetobutylicum (strain ATCC 824 / DSM 792 / JCM 1419 / IAM 19013 / LMG 5710 / NBRC 13948 / NRRL B-527 / VKM B-1787 / 2291 / W): uxuA, Mannonate dehydratase (Q97JF4; by sequence model)
- Clostridium perfringens (strain 13 / Type A): uxuA, Mannonate dehydratase (Q8XP15; by sequence model)
- Cronobacter sakazakii (strain ATCC BAA-894) (Enterobacter sakazakii): uxuA, Mannonate dehydratase (A7MLL8; by sequence model)
- Cupriavidus taiwanensis (strain DSM 17343 / BCRC 17206 / CCUG 44338 / CIP 107171 / LMG 19424 / R1) (Ralstonia taiwanensis (strain LMG 19424)): uxuA, Mannonate dehydratase (B3R1A0; by sequence model)
- Cutibacterium acnes (strain DSM 16379 / KPA171202) (Propionibacterium acnes): uxuA, Mannonate dehydratase (Q6A5D2; by sequence model)
- Edwardsiella ictaluri (strain 93-146): uxuA, Mannonate dehydratase (C5BG25; by sequence model)
- Endomicrobium trichonymphae: uxuA, Mannonate dehydratase (B1GZ70; by sequence model)
- Enterococcus faecalis (strain ATCC 700802 / V583): uxuA, Mannonate dehydratase (Q82ZC9; by sequence model)
- Escherichia coli (strain 55989 / EAEC): uxuA, Mannonate dehydratase (B7LDX2; by sequence model)
- Escherichia coli (strain ATCC 8739 / DSM 1576 / NBRC 3972 / NCIMB 8545 / WDCM 00012 / Crooks): uxuA, Mannonate dehydratase (B1ISA3; by sequence model)
- Escherichia coli (strain K12 / MC4100 / BW2952): uxuA, Mannonate dehydratase (C4ZT10; by sequence model)
- Escherichia coli (strain SE11): uxuA, Mannonate dehydratase (B6I2K2; by sequence model)
- Escherichia coli (strain SMS-3-5 / SECEC): uxuA, Mannonate dehydratase (B1LDQ8; by sequence model)
- Escherichia coli (strain UTI89 / UPEC): uxuA, Mannonate dehydratase (Q1R2J3; by sequence model)
- Escherichia coli O127:H6 (strain E2348/69 / EPEC): uxuA, Mannonate dehydratase (B7UQW0; by sequence model)
- Escherichia coli O139:H28 (strain E24377A / ETEC): uxuA, Mannonate dehydratase (A7ZVL9; by sequence model)
- Escherichia coli O157:H7: uxuA, Mannonate dehydratase (Q8XEG9; by sequence model)
- Escherichia coli O157:H7 (strain EC4115 / EHEC): uxuA, Mannonate dehydratase (B5Z3R0; by sequence model)
- Escherichia coli O17:K52:H18 (strain UMN026 / ExPEC): uxuA, Mannonate dehydratase (B7NGX8; by sequence model)
- Escherichia coli O1:K1 / APEC: uxuA, Mannonate dehydratase (A1AJI8; by sequence model)
- Escherichia coli O45:K1 (strain S88 / ExPEC): uxuA, Mannonate dehydratase (B7MML2; by sequence model)
- Escherichia coli O6:K15:H31 (strain 536 / UPEC): uxuA, Mannonate dehydratase (Q0T8Y5; by sequence model)
- Escherichia coli O7:K1 (strain IAI39 / ExPEC): uxuA, Mannonate dehydratase (B7NV92; by sequence model)
- Escherichia coli O8 (strain IAI1): uxuA, Mannonate dehydratase (B7LXN0; by sequence model)
- Escherichia coli O81 (strain ED1a): uxuA, Mannonate dehydratase (B7MT80; by sequence model)
- Escherichia coli O9:H4 (strain HS): uxuA, Mannonate dehydratase (A8A847; by sequence model)
- Escherichia fergusonii (strain ATCC 35469 / DSM 13698 / CCUG 18766 / IAM 14443 / JCM 21226 / LMG 7866 / NBRC 102419 / NCTC 12128 / CDC 0568-73): uxuA, Mannonate dehydratase (B7LQG3; by sequence model)
- Flavobacterium johnsoniae (strain ATCC 17061 / DSM 2064 / JCM 8514 / BCRC 14874 / CCUG 350202 / NBRC 14942 / NCIMB 11054 / UW101) (Cytophaga johnsonae): uxuA, Mannonate dehydratase (A5FC71; by sequence model)
- Geobacillus stearothermophilus (Bacillus stearothermophilus): uxuA, Mannonate dehydratase (Q9ZFL7)
- Geobacillus thermodenitrificans (strain NG80-2): uxuA, Mannonate dehydratase (A4IP74; by sequence model)
- Haemophilus influenzae (strain 86-028NP): uxuA, Mannonate dehydratase (Q4QPI9; by sequence model)
- Haemophilus influenzae (strain ATCC 51907 / DSM 11121 / KW20 / Rd): uxuA, Mannonate dehydratase (P44488)
- Haemophilus influenzae (strain PittEE): uxuA, Mannonate dehydratase (A5UB85; by sequence model)
- Haemophilus influenzae (strain PittGG): uxuA, Mannonate dehydratase (A5UFM4; by sequence model)
- Halalkalibacterium halodurans (strain ATCC BAA-125 / DSM 18197 / FERM 7344 / JCM 9153 / C-125) (Bacillus halodurans): uxuA1, Mannonate dehydratase 1 (Q9KDZ8); uxuA2, Mannonate dehydratase 2 (Q9KEZ3)
- Histophilus somni (strain 129Pt) (Haemophilus somnus): uxuA, Mannonate dehydratase (Q0I586; by sequence model)
- Histophilus somni (strain 2336) (Haemophilus somnus): uxuA, Mannonate dehydratase (B0URI0; by sequence model)
- Lachnoclostridium phytofermentans (strain ATCC 700394 / DSM 18823 / ISDg) (Clostridium phytofermentans): uxuA, Mannonate dehydratase (A9KMJ6; by sequence model)
- Lactococcus lactis subsp. cremoris (strain MG1363): uxuA, Mannonate dehydratase (A2RJK2; by sequence model)
- Lactococcus lactis subsp. lactis (strain IL1403) (Streptococcus lactis): uxuA, Mannonate dehydratase (Q9CF50; by sequence model)
- Levilactobacillus brevis (strain ATCC 367 / BCRC 12310 / CIP 105137 / JCM 1170 / LMG 11437 / NCIMB 947 / NCTC 947) (Lactobacillus brevis): uxuA, Mannonate dehydratase (Q03U06; by sequence model)
- Mannheimia succiniciproducens (strain KCTC 0769BP / MBEL55E): uxuA, Mannonate dehydratase (Q65V66; by sequence model)
- Mesorhizobium japonicum (strain LMG 29417 / CECT 9101 / MAFF 303099) (Mesorhizobium loti (strain MAFF 303099)): uxuA, Mannonate dehydratase (Q987X5; by sequence model)
- Moorella thermoacetica (strain ATCC 39073 / JCM 9320): uxuA, Mannonate dehydratase (Q2RLC8; by sequence model)
- Oceanobacillus iheyensis (strain DSM 14371 / CIP 107618 / JCM 11309 / KCTC 3954 / HTE831): uxuA, Mannonate dehydratase (Q8EL21; by sequence model)
- Paraburkholderia phytofirmans (strain DSM 17436 / LMG 22146 / PsJN) (Burkholderia phytofirmans): uxuA, Mannonate dehydratase (B2TGB8; by sequence model)
- Pectobacterium atrosepticum (strain SCRI 1043 / ATCC BAA-672) (Erwinia carotovora subsp. atroseptica): uxuA, Mannonate dehydratase (Q6D882; by sequence model)
- Photobacterium profundum (strain SS9): uxuA, Mannonate dehydratase (Q6LG56; by sequence model)
- Photorhabdus laumondii subsp. laumondii (strain DSM 15139 / CIP 105565 / TT01) (Photorhabdus luminescens subsp. laumondii): uxuA, Mannonate dehydratase (Q7N9Y1; by sequence model)
- Psychromonas ingrahamii (strain DSM 17664 / CCUG 51855 / 37): uxuA, Mannonate dehydratase (A1SR92; by sequence model)
- Rhizobium meliloti (strain 1021) (Ensifer meliloti) (Sinorhizobium meliloti): uxuA, Mannonate dehydratase (Q92WB5; by sequence model)
- Saccharophagus degradans (strain 2-40 / ATCC 43961 / DSM 17024): uxuA, Mannonate dehydratase (Q21L94; by sequence model)
- Salmonella agona (strain SL483): uxuA, Mannonate dehydratase (B5F621; by sequence model)
- Salmonella arizonae (strain ATCC BAA-731 / CDC346-86 / RSK2980): uxuA, Mannonate dehydratase (A9MQM1; by sequence model)
- Salmonella choleraesuis (strain SC-B67): uxuA, Mannonate dehydratase (Q57JY0; by sequence model)
- Salmonella dublin (strain CT_02021853): uxuA, Mannonate dehydratase (B5FUZ9; by sequence model)
- Salmonella enteritidis PT4 (strain P125109): uxuA, Mannonate dehydratase (B5QYB0; by sequence model)
- Salmonella heidelberg (strain SL476): uxuA, Mannonate dehydratase (B4THM6; by sequence model)
- Salmonella newport (strain SL254): uxuA, Mannonate dehydratase (B4T5P6; by sequence model)
- Salmonella paratyphi A (strain AKU_12601): uxuA, Mannonate dehydratase (B5BFU8; by sequence model)
- Salmonella paratyphi A (strain ATCC 9150 / SARB42): uxuA, Mannonate dehydratase (Q5PMP2; by sequence model)
- Salmonella paratyphi B (strain ATCC BAA-1250 / SPB7): uxuA, Mannonate dehydratase (A9N4U5; by sequence model)
- Salmonella paratyphi C (strain RKS4594): uxuA, Mannonate dehydratase (C0PYB4; by sequence model)
- Salmonella schwarzengrund (strain CVM19633): uxuA, Mannonate dehydratase (B4TVB1; by sequence model)
- Salmonella typhi: uxuA, Mannonate dehydratase (P0A2M8)
- Salmonella typhimurium (strain LT2 / SGSC1412 / ATCC 700720): uxuA, Mannonate dehydratase (P0A2M7)
- Serratia proteamaculans (strain 568): uxuA, Mannonate dehydratase (A8GGU6; by sequence model)
- Shigella boydii serotype 18 (strain CDC 3083-94 / BS512): uxuA, Mannonate dehydratase (B2TYW4; by sequence model)
- Shigella boydii serotype 4 (strain Sb227): uxuA, Mannonate dehydratase (Q31T20; by sequence model)
- Shigella flexneri: uxuA, Mannonate dehydratase (P0A4S0)
- Shigella flexneri serotype 5b (strain 8401): uxuA, Mannonate dehydratase (Q0SXM7; by sequence model)
- Shigella sonnei (strain Ss046): uxuA, Mannonate dehydratase (Q3YU59; by sequence model)
- Shouchella clausii (strain KSM-K16) (Alkalihalobacillus clausii): uxuA, Mannonate dehydratase (Q5WKD5; by sequence model)
- Sorangium cellulosum (strain So ce56) (Polyangium cellulosum (strain So ce56)): uxuA, Mannonate dehydratase (A9EVN4; by sequence model)
- Staphylococcus haemolyticus (strain JCSC1435): uxuA, Mannonate dehydratase (Q4L321; by sequence model)
- Streptococcus agalactiae serotype III (strain NEM316): uxuA, Mannonate dehydratase (Q8E6A2; by sequence model)
- Streptococcus agalactiae serotype Ia (strain ATCC 27591 / A909 / CDC SS700): uxuA, Mannonate dehydratase (Q3K203; by sequence model)
- Streptococcus agalactiae serotype V (strain ATCC BAA-611 / 2603 V/R): uxuA, Mannonate dehydratase (Q8E0M8; by sequence model)
- Streptococcus equi subsp. zooepidemicus (strain MGCS10565): uxuA, Mannonate dehydratase (B4U238; by sequence model)
- Streptococcus pneumoniae (strain 70585): uxuA, Mannonate dehydratase (C1CAV6; by sequence model)
- Streptococcus suis (strain 05ZYH33): uxuA, Mannonate dehydratase (A4VVI4; by sequence model)
- Streptococcus suis (strain 98HAH33): uxuA, Mannonate dehydratase (A4W1U2; by sequence model)
- Streptococcus uberis (strain ATCC BAA-854 / 0140J): uxuA, Mannonate dehydratase (B9DSL8; by sequence model)
- Thermotoga maritima (strain ATCC 43589 / DSM 3109 / JCM 10099 / NBRC 100826 / MSB8): uxuA, Mannonate dehydratase (Q9WXS4)
- Thermotoga neapolitana: uxuA, Mannonate dehydratase (Q60040)
- Thermotoga neapolitana (strain ATCC 49049 / DSM 4359 / NBRC 107923 / NS-E): uxuA, Mannonate dehydratase (B9K767; by sequence model)
- Thermotoga petrophila (strain ATCC BAA-488 / DSM 13995 / JCM 10881 / RKU-1): uxuA, Mannonate dehydratase (A5IL01; by sequence model)
- Thermotoga sp. (strain RQ2): uxuA, Mannonate dehydratase (B1LA82; by sequence model)
- Tolumonas auensis (strain DSM 9187 / NBRC 110442 / TA 4): uxuA, Mannonate dehydratase (C4LCH1; by sequence model)
- Vibrio parahaemolyticus serotype O3:K6 (strain RIMD 2210633): uxuA, Mannonate dehydratase (Q87FH9; by sequence model)
- Vibrio vulnificus (strain CMCP6): uxuA, Mannonate dehydratase (Q8D562; by sequence model)
- Vibrio vulnificus (strain YJ016): uxuA, Mannonate dehydratase (Q7MBZ9; by sequence model)
- Yersinia enterocolitica serotype O:8 / biotype 1B (strain NCTC 13174 / 8081): uxuA, Mannonate dehydratase (A1JLS2; by sequence model)
- Yersinia pestis: uxuA, Mannonate dehydratase (Q8ZGK8; by sequence model)
- Yersinia pestis (strain Pestoides F): uxuA, Mannonate dehydratase (A4TNC6; by sequence model)
- Yersinia pestis bv. Antiqua (strain Angola): uxuA, Mannonate dehydratase (A9R4P9; by sequence model)
- Yersinia pestis bv. Antiqua (strain Antiqua): uxuA, Mannonate dehydratase (Q1C9A6; by sequence model)
- Yersinia pestis bv. Antiqua (strain Nepal516): uxuA, Mannonate dehydratase (Q1CG57; by sequence model)
- Yersinia pseudotuberculosis serotype I (strain IP32953): uxuA, Mannonate dehydratase (Q66CT7; by sequence model)
- Yersinia pseudotuberculosis serotype IB (strain PB1/+): uxuA, Mannonate dehydratase (B2K9G8; by sequence model)
- Yersinia pseudotuberculosis serotype O:1b (strain IP 31758): uxuA, Mannonate dehydratase (A7FK86; by sequence model)
- Yersinia pseudotuberculosis serotype O:3 (strain YPIII): uxuA, Mannonate dehydratase (B1JS28; by sequence model)

Literature: PMID:29377793, PMID:13584413, PMID:4581499
